indoxyl acetate
Homo sapiens, Comparative Toxicogenomics Database, MeSH C053640

Indoxyl acetate results in increased activity of protein:
- AHR (PMID 20000589)
